One subsystem of Konduru2020 - Genome-scale metabolic reconstruction and in silico analysis of rice leaf blight pathogen, Xanthomonas oryzae (BioModels MODEL1912100001), a genome-scale metabolic model of Xanthomonas oryzae: 2 reactions and 3 genes.

- Carboxylic ester + H2O -> Benzoate + Ecgonine methyl ester + H+ in the cytosol or cell or cytosol. CBT (EC 3.1.1.1), encoded by XOO2719 or XOO4010.
- trans-Cinnamate + H+ + NADH + O2 <-> cis-3-(3-Carboxyethenyl)-3,5-cyclohexadiene-1,2-diol + NAD+ in the cytosol or cell or cytosol. TCOOR (EC 1.14.12.19), encoded by XOO1400.

Genes: XOO2719, XOO4010, XOO1400

Subsystem: Xenobiotics biodegradation and metabolism